The Major Facilitator Superfamily (MFS) (TC 2.A.1) (part 5 of 15)

Transporter Classification Database family. Class 2: Electrochemical Potential-driven Transporters; subclass 2.A: Porters (uniporters, symporters, antiporters). Superfamily: Major Facilitator (MFS) Superfamily. 1028 transport systems.

2.A.1.2.96  ZIF2 (Zinc-Induced Facilitator 2) of 484 aas and 12 TMSs localises primarily at the tonoplast of root cortical cells and is a functional transporter able to mediate Zn efflux from the cytoplasm (Remy et al. 2014). Activity is controlled by alternative RNA splicing.
Example: ZIF2 of Arabidopsis thaliana
Substrates: zinc(2+), zinc(2+)
Protein: ZIFL2 (Q3EAQ5) - Probable peptide/nitrate transporter At3g43790 - Arabidopsis thaliana (Mouse-ear cress) - 12 TMS - Membrane / Multi-pass membrane protein

2.A.1.2.97  Bcr/CflA family drug exporter, MSMEG_2991 of 428 aas and 12 TMSs. A pmf-dependent multidrug efflux pump that expels diverse groups of antibiotics including ciprofloxacin. May also be involved in biofilm enhancement (Bansal et al. 2016).
Example: Bcr-like exporter of Mycobacterium smegmatis
Substrates: ciprofloxacin, drug
Protein: I7FD23 - Drug resistance transporter, Bcr/CflA family - Mycobacterium smegmatis (strain ATCC 700084 / mc(2)155) - 12 TMS

2.A.1.2.98  Uncharacterized MFS transporter of 427 aas and 12 TMSs.
Example: UP of Aeropyrum camini
Protein: U3TG55 - MFS transporter - Aeropyrum camini SY1 = JCM 12091 - 12 TMS

2.A.1.2.99  Putative siderophore exporter, SbnD of 418 aas and 12 TMSs (Marklevitz and Harris 2016).
Example: SbnD of Staphylococcus aureus
Substrates: siderophore
Protein: sbnD (Q2G1N0) - Staphyloferrin B transporter - Staphylococcus aureus (strain NCTC 8325 / PS 47) - 12 TMS

2.A.1.2.100  Bcr/CflA family drug resistance efflux transporter of 389 aas and 12 TMSs. Multidrug-resistance in S. aureus is inhibited by the endocannabinoid, anandamide (Sionov et al. 2022). Butyrolactone I enhances the efficacy of gentamycin in methicillin-resistant S. aureus (Jiang et al. 2024).
Example: MDR exporter of Staphylococcus aureus
Substrates: drug
Protein: Q9F4G1 - Drug resistance transporter, Bcr/CflA subfamily - Staphylococcus aureus - 12 TMS

2.A.1.2.101  Bmr-like protein SblA of 395 aas and 12 TMSs.
Example: SblA of Staphylococcus aureus
Protein: Q9F0Z3 - Bmr-like protein SblA - Staphylococcus aureus - 12 TMS

2.A.1.2.102  TetA class C (TetA(C)) of 396 aas and 12 TMSs. The TetA(C) of the transposon, Tn10, not only exports tetracycline by a proton antiport mechanism, it also increases susceptibility to cadmium, fusaric acid, bleomycin and several classes of cationic aminoglycoside antibiotics (Griffith et al. 1995). For this reason, it has been used to generate dual counter selection procedures (Li et al. 2013). It is not certain that this is due to import of these compounds as this increased susceptibility could be due to a secondary effect.
Example: TetA(C) of E. coli
Substrates: Fusaric acid, tetracycline
Protein: tetA (P02981) - Tetracycline resistance protein, class C - Escherichia coli - 12 TMS - Cell inner membrane / Multi-pass membrane protein

2.A.1.2.103  Tetracycline:H+ class D, (TetA(D)) antiporter of 286 aas and 12 TMSs.
Example: TetA(D) of E. coli
Substrates: tetracycline
Protein: C6G9U4 - Class D tetracycline/H+ antiporter - Escherichia coli - 12 TMS

2.A.1.2.104  MFS carrier of 490 aas and 12 TMSs, MfsD14a or Hiat1 (Hippocampus abundant transcript 1 protein) is a member of the SLC18 family. It is 76% identical to 2.A.1.2.30. Mutant mice (Mus musculus, strain 129S6Sv/Ev) were generated with the Mfsd14a gene disrupted with a LacZ reporter gene. Mutant mice are viable and healthy, but males are sterile due to a 100-fold reduction in the number of spermatozoa in the vas deferens. Male mice have adequate levels of testosterone and show normal copulatory behaviour. The few spermatozoa that are formed show rounded head defects similar to those found in humans with globozoospermia. Spermatogenesis proceeds normally up to the round spermatid stage, but the subsequent structural changes associated with spermiogenesis are severely disrupted with failure of acrosome formation, sperm head condensation and mitochondrial localization to the mid-piece of the sperm. Mfsd14a expression occurs in Sertoli cells, suggesting that MFSD14A may transport a solute from the bloodstream that is required for spermiogenesis (Doran et al. 2016). MFSD14A and MFSD14B are intracellular neuronal membrane-bound proteins, expressed in the Golgi and ER, and their levels of expression are affected by both starvation and a high fat diet to varying degrees in the mouse brain (Lekholm et al. 2017). It is associated with milk production in buffalo and sheep breeds, as well as growth of chickens and goats, and drastically affect s sperm morphogenesis (Luo et al. 2023). The functional InDel polymorphism (rs1089950828) reflects growth traits in domestic sheep populations (Luo et al. 2023).
Example: MfsD14a of Homo sapiens
Protein: SLC71A1 (Q96MC6) - Solute carrier family 71 member 1 - Homo sapiens (Human) - 12 TMS

2.A.1.2.105  MFSD9 of 474 aas and 12 TMSs. In the mouse, this protein and MFS4a localize to neurons in the brain; their mRNA expression levels are affected by diet (Perland et al. 2017). This protein is in the SLC18 family (Gyimesi and Hediger 2022).
Example: MFSD9 of Homo sapiens
Protein: SLC67A2 (Q8NBP5) - Solute carrier family 67 member A2 - Homo sapiens (Human) - 11 TMS - Membrane / Multi-pass membrane protein

2.A.1.2.106  Uncharacterized MFS-type transporter YvmA
Example: yvmA of Bacillus subtilis [Bacilli]
Protein: yvmA (O34307) - Uncharacterized MFS-type transporter YvmA - Bacillus subtilis (strain 168) - 12 TMS - Cell membrane / Multi-pass membrane protein
PMIDs: 9384377
Pfam: PF07690

2.A.1.2.107  MFS porter of 399 aas and 12 TMSs, HepP, involved in the uptake of glycoside(s), with a specific physiological role in production of heterocyst exopolysaccharide, HEP (López-Igual et al. 2012).
Example: HepP of Anabaena or Nostoc sp. (strain PCC 7120)
Substrates: glucoside
Protein: Q8YWA4 - All1711 protein - Nostoc sp. (strain PCC 7120 / SAG 25.82 / UTEX 2576) - 12 TMS

2.A.1.2.108  Putative spermine uptake porter of 552 aas and 12 TMSs, SPBC409.08. Spermine and the spermine-precursor, spermidine, are implicated in ageing as they are involved in autophagy-dependent lifespan extension (Ellis et al. 2018).
Example: SPBC409.08 of Schizosaccharomyces pombe
Substrates: spermine
Protein: SPBC409.08 (Q7Z9I0) - Uncharacterized MFS-type transporter SPBC409.08 - Schizosaccharomyces pombe (strain 972 / ATCC 24843) (Fission yeast) - 11 TMS - Membrane / Multi-pass membrane protein

2.A.1.2.109  MFS porter of 414 aas and 12 TMSs. It has been suggested that it could be a citrate efflux porter (Braakman et al. 2017).
Example: MFS porter of Prochlorococcus marinus
Protein: Q46I85 - Permease of the major facilitator superfamily - Prochlorococcus marinus (strain NATL2A) - 11 TMS

2.A.1.2.110  Florfenicol-chloramphenicol resistance drug exporter, FloR of 404 aas and 12 TMSs (Braibant et al. 2005). This system in V. cholerae (98.8% identical) exports chlorampenicol (Saha et al. 2024).
Example: FloR of Salmonella enterica subsp. enterica serovar Typhimurium str. DT104
Substrates: chloramphenicol
Protein: Q9S6C3 - Bcr/CflA family efflux transporter - Salmonella enterica subsp. enterica serovar Typhimurium str. DT104 - 12 TMS - Cell inner membrane / Multi-pass membrane protein

2.A.1.2.111  Zinc-induced facilitator-like protein 1, ZIFL1 or Tpo1p of 478 aas and 12 TMSs. It confers resistance to the herbicide, 2,4-dichlorophenoxyacetic acid (2,4-D) and is transcriptionally activated in response to this herbicide. Tpo1p is required to reduce the intracellular concentration of 2,4-D (Cabrito et al. 2009). K+ may be its physiological substrate, and it may play a dual role in polar auxin transport and drought stress tolerance (Remy et al. 2013). It is also involved in auxin efflux and acts as a positive regulator of shootward transport at the root apex. Possibly, it may mediate proton efflux from the vacuolar compartment (Remy et al. 2013).
Example: Tpo1 of Arabidopsis thaliana
Protein: ZIFL1 (Q94BZ1) - Protein ZINC INDUCED FACILITATOR-LIKE 1 - Arabidopsis thaliana (Mouse-ear cress) - 11 TMS - Cell membrane

2.A.1.2.112  Uncharacterized protein of 904 aas with 16 TMSs in a 6 + 6 + 3 + 1 TMS arrangement, where the last 300 aas comprise the non-MFS integral membrane domain with at least 4, and maybe as many as 6 TMSs. May possibly play a role in lipid transport.
Example: UP of Aspergillus ruber
Protein: EYE98330.1 - MFS general substrate transporter - Aspergillus ruber CBS 135680 - 16 TMS

2.A.1.2.113  Uncharacterized MFS transporter of 539 aas and 11 TMSs. It is probably similar in sequence to MfsT, described as a penicillin G (isopenicillin N) precursor in Monascus ruber (Ramzan et al. 2019).
Example: MFS porter of Aspergillus clavatus
Protein: XP_001270324.1 - MFS transporter, putative - Aspergillus clavatus NRRL 1 - 11 TMS

2.A.1.2.114  MFS1 of 728 aas and 12 TMSs. The MFS1 transporter contributes to Penicilliun digitatum fungicide resistance and fungal virulence during citrus fruit infection (de Ramón-Carbonell et al. 2019).
Example: MFS1 of Penicillium digitatum
Protein: ADN97076.1 - MFS transporter - Penicillium digitatum - 12 TMS

2.A.1.2.115  Multidrug resistance MDR exporter of 583 aas and 12 TMSs. It is involved in resistance to the antifungal drugs miconazole, tioconazole, clotrimazole and ketoconazole as well as to quinidine (Costa et al. 2013; Costa et al. 2016). It also plays a role in biofilm formation. Compared to the wild type, the C. glabrata ∆qdr2 mutant showed lower adhesion activity and higher fluconazole susceptibility when assessed as a biofilm. The mutant also showed decreased metabolic activity during biofilm formation and grew more slowly under neutral-basic pH conditions. The qdr2 deletion in C. glabrata resulted in an impaired ability to maintain pH homeostasis, which led in turn to a reduction of cell growth and of adherence to an artificial matrix (Widiasih Widiyanto et al. 2019). Mitochondrion-targeted antifungal drugs have been reviewed (Qin et al. 2023).
Example: MDR pump of Candida glabrata (Yeast) (Torulopsis glabrata)
Substrates: ketoconazole, quinidine, miconazole, fenticonazole, clotrimazole
Protein: QDR2 (Q6FSQ7) - Multidrug transporter QDR2 - Candida glabrata (strain ATCC 2001 / BCRC 20586 / JCM 3761 / NBRC 0622 / NRRL Y-65 / CBS 138) (Yeast) (Nakaseomyces glabratus) - 12 TMS - Cell membrane / Multi-pass membrane protein

2.A.1.2.116  MDR efflux pump, Bcr/CflA, of 411 aas and 12 TMSs. Confer's chloramphenicol resistance (Yang et al. 2019).
Example: Brc of Myxococcus xanthus
Substrates: chloramphenicol, drug
Protein: Q1D988 - Bcr/CflA family efflux transporter - Myxococcus xanthus (strain DK 1622) - 12 TMS - Cell inner membrane / Multi-pass membrane protein

2.A.1.2.117  Uncharacterized protein of 510 aas and 12 TMSs.
Example: UP of Fistulifera solaris
Protein: GAX16292.1 - hypothetical protein FisN_3Hh225 - Fistulifera solaris - 10 TMS

2.A.1.2.118  Na+ (K+ or Li+)/H+ antiporter and multidrug:Na+ anitporter, MdrP of 424 aas and 12 TMSs. It exports ethidium and norfloxacin in exchange for Na+ taken up (Abdel-Motaal et al. 2018). D223 acts as a key determinant in the Na+ translocation coupled to norfloxacin efflux (R. Zhang, Abdel-Motaal et al, 2020).
Example: MdrP of Planococcus maritimus
Substrates: lithium(1+), sodium(1+), potassium(1+), norfloxacin, ethidium
Protein: WP_068464567.1 - MFS transporter - Planococcus maritimus - 12 TMS

2.A.1.2.119  AaMFS1 is an efflux pump for the transmembrane transport of tenuazonic acid (TeA) (Sun et al. 2022). See 4.C.1.1.19 for relevant information about the TeA synthetase that makes TeA before exporting it (Sun et al. 2022). The genes encoding these two proteins are adjacent to each other.
Example: MFS1 of Alternaria alternata
Substrates: tenuazonic acid
Protein: RYN79042.1 - Transporter mfs1 - Alternaria alternata - 12 TMS

2.A.1.2.120  Major Familitator, MFS6 of 550 aas and 12 TMSs in a 6 + 6 TMS arrangement with a central ~ 200 aa hydrophilic domain. The substrate is not known (Wichers et al. 2022).
Example: MFS6 of Plasmodium malariae
Protein: SCO94164.1 - major facilitator superfamily domain-containing protein, putative - Plasmodium malariae - 12 TMS

2.A.1.2.121  MFS permease of 550 aas and 12 TMSs in a 6 + 6 TMS arrangement with a large central hydrophilic domain betweem residues 200 and 370.
Example: MFS permease of Plasmodium ovale (malaria parasite P. ovale)
Protein: SCP05873.1 - major facilitator superfamily domain-containing protein, putative - Plasmodium ovale - 11 TMS

2.A.1.2.122  MfsC (Smlt0549), a probable diamide exporter of 379 aas and 12 TMSs in a 6 + 6 TMS arrangement. It is encoded within the mfsBC operon controlled by the DitR TetR-like transcript factor which binds diamide to displace the repressing factor from the DNA. MfsB (BeFL18) may be a sugar uptake porter (Boonyakanog et al. 2022).
Example: MfsC of Stenotrophomonas maltophilia
Substrates: 1,1'-azobis(N,N-dimethylformamide)
Protein: B2FL19 - Putative transmembrane MFS family transporter - Stenotrophomonas maltophilia (strain K279a) - 12 TMS - Membrane / Multi-pass membrane protein

2.A.1.2.123  Fluconazole resistance protein 1, Flu1 of 610 aas and 12 TMSs. It mediates resistance to structurally and functionally unrelated compounds including cycloheximide but also azoles such as fuconazole, ketoconazole and itraconazole (Calabrese et al. 2000). It mediates efflux of histatin 5, a salivary human antimicrobial peptide, and is responsible for reduction of its toxicity in C.albicans (Li et al. 2013, Hampe et al. 2017). Mutations in the Erg251 ergosterol biosynthetic enzyme can also give rise to azole resistance (Zhou et al. 2024). Batzelladine D, a marine natural product, reverses the fluconazole resistance phenotype mediated by transmembrane transporters in Candida albicans. It also interferes with biofilm formation (Domingos et al. 2024).
Example: Flu1 of Candida albicans
Substrates: cycloheximide, fluconazole, azole, antifungal agent, drug
Protein: FLU1 (G1UB37) - Major facilitator superfamily multidrug transporter FLU1 - Candida albicans (strain SC5314 / ATCC MYA-2876) (Yeast) - 11 TMS - Cell membrane / Multi-pass membrane protein

2.A.1.2.124  Putative MDR pump, MDT; MFS1, of 442 aas and 12 TMSs (Wunderlich 2022).
Example: MDR pump of Plasmodium falciparum
Substrates: drug
Protein: MFS1 (C0H4E1) - Major facilitator superfamily domain-containing protein, putative - Plasmodium falciparum (isolate 3D7) - 12 TMS - Membrane / Multi-pass membrane protein

2.A.1.2.125  MFS drug-resistance efflux pump of 401 aas and 12 TMSs. This system exports tetracycline and doxycycline and is induced by several drugs in addition to these compounds (Li et al. 2023).
Example: SAUSA300_09310 of Staphylococcus aureus
Substrates: tetracycline, doxycycline, drug
Protein: WP_216814582.1 - MFS transporter - Staphylococcus aureus - 12 TMS

2.A.1.2.126  MFS permease of 405 aas and 12 TMSs, KpsrMFS (He et al. 2024). This efflux pump is a proton-driven transporter that can reduce the intracellular tetracycline concentration. In normal conditions, the expression of kpsrmfs was at a low level, while artificial overexpression of it led to increased endogenous reactive oxygen species (ROS) production. By comparing the functions of adjacent genes of kpsrmfs, another four genes that can confer similar phenotypes, indicating a special regulon that regulates cell growth..
Example: KpsrMFS of Klebsiella pneumoniae
Substrates: hydron, antimicrobial agent
Protein: QPN10789.1 - MFS transporter - Klebsiella pneumoniae - 12 TMS

2.A.1.2.127  SLC18A2 or Vesicular monoamine transporter 2, VMAT2, of 562 aas with 13 TMSs in a 2 + 5 + 1 + 5 TMS arrangement. Mutations affect motility (Sveinsdóttir et al. 2022).
Example: SLC18A2 of Danio rerio (Zebrafish) (Brachydanio rerio)
Protein: slc18a2 (Q5CZP4) - Slc18a2 protein - Danio rerio (Zebrafish) - 13 TMS - Membrane / Multi-pass membrane protein

2.A.1.2.128  MDR1 of Candida auris of 549 aas and 12 TMSs in a 6 + 6 TMS arrangement. It is 61% idential to TC# 2.A.1.2.6 and is inhibited by isavuconozole. Alterations in membrane lipid composition and modulation of this drug efflux transporter are critical processes contributing to isavuconozole (and other drug) susceptibilities (Balla et al. 2024).
Example: MDR1 of Candida auris
Substrates: drug
Protein: WZC14603.1 - Multidrug resistance protein 1 - Candidozyma auris - 12 TMS

2.A.1.2.129  ENA1, of 453 aas and 12 TMSs, is a transporter of nicotianamine that mediates secretion in the root of Arabidopsis species
Example: ENA1 of Arabidopsis halleri
Substrates: (S,S,S)-nicotianamine
Protein: QXE99019 - QXE99019.1 major facilitator superfamily protein - Arabidopsis halleri - 12 TMS

Subfamily 2.A.1.3: The Drug:H+ Antiporter-2 (14 Spanner) (DHA2) Family

2.A.1.3.1  The main boron exporter in yeast, Atr1 (Kaya et al. 2009) (Aminotriazole, 4-nitroquinoline-N-oxide, etc.):H+ antiporter. Also exports L-cysteine (Yamada et al., 2006).
Example: Atr1 of Saccharomyces cerevisiae [Yeast]
Substrates: hydron, L-cysteine, amitrole, 4-nitroquinoline N-oxide
Protein: ATR1 (P13090) - Aminotriazole resistance protein - Saccharomyces cerevisiae (strain ATCC 204508 / S288c) (Baker's yeast) - 13 TMS - Membrane / Multi-pass membrane protein
PMIDs: 3280970, 9169872, 17322287, 2123132, 14562106, 16847258, 18407956
Pfam: PF07690

2.A.1.3.2  Exporter of CCCP, nalidixic acid, rhodamine 6G, methylviologen, deoxycholate, growth inhibitory steroid hormones (estradiol and progesterone) (Elkins and Mullis, 2006) SDS, organomercurials, etc. (Nishino and Yamaguchi 2001).
Example: EmrB of E. coli (P0AEJ0) [Gram-negative bacteria]
Substrates: rhodamine 6G, deoxycholate, CCCP, nalidixic acid, 17beta-estradiol, progesterone
Protein: emrB (P0AEJ0) - Multidrug export protein EmrB - Escherichia coli (strain K12) - 14 TMS - Cell inner membrane / Multi-pass membrane protein
PMIDs: 1409590, 9205837, 9278503, 16738553, 15919996
Pfam: PF07690

2.A.1.3.3  (Acriflavin, ethidium bromide, fluoroquinolones, etc.):H+ antiporter (Li et al. 2004; Rodrigues et al. 2011).
Example: LfrA of Mycobacterium smegmatis [Gram-positive bacteria]
Substrates: 3,6-diamino-10-methylacridinium chloride, ethidium bromide, fluoroquinolone antibiotic
Protein: lfrA (Q50392) - Multidrug efflux pump LfrA - Mycolicibacterium smegmatis (strain ATCC 700084 / mc(2)155) (Mycobacterium smegmatis) - 16 TMS - Cell inner membrane / Multi-pass membrane protein
PMIDs: 8552639
Pfam: PF07690

2.A.1.3.4  (Mono- and divalent organocation):H+ antiporter. Transmembrane helix 12 of QacA lines the bivalent cationic drug binding pocket (Hassan et al., 2007). Two sites, D34 and D411 are involved in substrate recognition, while E407 facilitates substrate efflux as a protonation site and plays a role as a substrate recognition site for the transport of dequalinium, a divalent quaternary ammonium compound (Majumder et al. 2019). TMS 12 and its external flanking loop are required for the structural and functional integrity of QacA, and they contain amino acids directly involved in their interactions with substrates (Dashtbani-Roozbehani et al. 2023). Cryo-EM structures of QacA from S. aureus revealed a novel extracellular loop with an allosteric role (Majumder et al. 2023).
Example: QacA of Staphylococcus aureus (P0A0J9) [Gram-positive bacteria]
Substrates: monoatomic dication, monoatomic monocation, dequalinium, amine
Protein: qacA (P0A0J9) - Antiseptic resistance protein - Staphylococcus aureus - 14 TMS - Cell membrane / Multi-pass membrane protein
PMIDs: 2089219, 8622987
Pfam: PF07690

2.A.1.3.5  (Pristinamycin I and II, rifamycin, etc.):H+ antiporter
Example: Ptr of Streptomyces pristinaespiralis [Gram-positive bacteria]
Substrates: hydron, pristinamycin IA, pristinamycin IIA, rifamycin SV
Protein: Q54806 - Ptr - Streptomyces pristinaespiralis - 14 TMS - Cell membrane / Multi-pass membrane protein
PMIDs: 8596448
Pfam: PF07690

2.A.1.3.6  Me2+·tetracycline:2H+ or 2K+ antiporter (the optimal Me2+ = Co2+) (Also transports Na+ or K+out in exchange for 2H+.)
Example: TetK of Staphylococcus aureus (P02983) [Bacteria]
Substrates: sodium(1+), potassium(1+), hydron, tetracycline
Protein: tet (P02983) - Tetracycline resistance protein - Staphylococcus aureus - 14 TMS - Cell membrane / Multi-pass membrane protein
PMIDs: 6657777, 3142848, 8234490
Pfam: PF07690

2.A.1.3.7  Actinorhodin:H+ antiporter, ActVa or ActA (Tahlan et al., 2007)
Example: ActVa of Streptomyces coelicolor [Gram-positive bacteria]
Substrates: hydron, actinorhodin
Protein: Q53903 - ActVa aka ACTVA1 aka SCO5076 aka SCBAC28G1.02 - Streptomyces coelicolor - 12 TMS - Cell membrane / Multi-pass membrane protein
PMIDs: 1766437, 12000953
Pfam: PF07690

2.A.1.3.8  Cephamycin:H+ antiporter
Example: CmcT of Nocardia lactamdurans [Gram-positive bacteria]
Substrates: hydron, cephamycin
Protein: cmcT (Q04733) - Cephamycin export protein CmcT - Amycolatopsis lactamdurans (Nocardia lactamdurans) - 14 TMS - Cell membrane / Multi-pass membrane protein
PMIDs: 8440253
Pfam: PF07690

2.A.1.3.9  Lincomycin:H+ antiporter
Example: LmrA of Streptomyces lincolnensis [Gram-positive bacteria]
Substrates: hydron, lincomycin
Protein: lmrA (P46104) - Lincomycin resistance protein - Streptomyces lincolnensis - 14 TMS - Cell membrane / Multi-pass membrane protein
PMIDs: 1328813, 8577249
Pfam: PF07690

2.A.1.3.10  Methylenomycin:H+ antiporter
Example: MmrB of Bacillus subtilis [Gram-positive bacteria]
Substrates: hydron, drug
Protein: mmr (Q00538) - Methylenomycin A resistance protein - Bacillus subtilis (strain 168) - 14 TMS - Cell membrane / Multi-pass membrane protein
PMIDs: 1379177, 9384377
Pfam: PF07690

2.A.1.3.11  Puromycin:H+ antiporter
Example: Pur8 of Streptomyces lipmanii [Gram-positive bacteria]
Substrates: hydron, puromycin, puromycin
Protein: pur8 (P42670) - Puromycin resistance protein pur8 - Streptomyces alboniger - 14 TMS - Cell membrane / Multi-pass membrane protein
PMIDs: 7916693
Pfam: PF07690

2.A.1.3.12  Tetracenomycin:H+ antiporter
Example: TcmA of Streptomyces glaucescens [Gram-positive bacteria]
Substrates: hydron, tetracenomycin
Protein: tcmA (P39886) - Tetracenomycin C resistance and export protein - Streptomyces glaucescens - 13 TMS - Cell membrane / Multi-pass membrane protein
PMIDs: 1592819
Pfam: PF07690

2.A.1.3.13  Unconjugated bile acid uptake transporter
Example: BaiG of Eubacterium sp. strain VPI 12708 [Bacteria]
Substrates: bile acid
Protein: baiG (P32369) - Bile acid transporter - Clostridium scindens (strain JCM 10418 / VPI 12708) - 14 TMS - Cell membrane / Multi-pass membrane protein
PMIDs: 8491719
Pfam: PF07690

2.A.1.3.14  Methylviologen (paraquat):H+ antiporter, SmvA (also exports ethidium bromide, acriflavin, malachite green, pyronine B and benzyl viologen) (Villagra et al. 2008).
Example: SmvA of Salmonella typhimurium [Bacteria]
Substrates: 3,6-diamino-10-methylacridinium chloride, pyronin B, ethidium bromide, hydron, malachite green cation, Benzyl viologen
Protein: smvA (P37594) - Methyl viologen resistance protein SmvA - Salmonella typhimurium (strain LT2 / SGSC1412 / ATCC 700720) - 14 TMS - Cell inner membrane / Multi-pass membrane protein
PMIDs: 7926834, 11677609
Pfam: PF07690

2.A.1.3.15  Rifamycin:H+ antiporter
Example: RifP of Amycolatopsis mediterranei [Bacteria]
Substrates: hydron, rifamycin SV, rifamycins
Protein: O52557 - RifP - Amycolatopsis mediterranei (Nocardia mediterranei) - 14 TMS - Cell inner membrane / Multi-pass membrane protein
PMIDs: 9512878, 9497318, 11278540
Pfam: PF07690

2.A.1.3.16  The Me2+·tetracycline:2H+ antiporter (Me2+ = Co2+, Mg2+, Mn2+) (also probably a Na+ or K+:2H+ antiporter) (Wang et al. 2000).
Example: TetA(L) of Bacillus subtilis [Bacteria]
Substrates: hydron, tetracycline
Protein: tetB (P23054) - Tetracycline resistance protein - Bacillus subtilis (strain 168) - 14 TMS - Cell membrane / Multi-pass membrane protein
PMIDs: 2844262, 7584024, 9384377
Pfam: PF07690

2.A.1.3.17  The trimethoprim-sensitivity protein, YebQ (increases sensitivity to trimethoprim)
Example: YebQ of E. coli [Bacteria]
Substrates: trimethoprim
Protein: yebQ (P76269) - Uncharacterized transporter YebQ - Escherichia coli (strain K12) - 14 TMS - Cell inner membrane / Multi-pass membrane protein
PMIDs: 9097040, 9278503, 16738553
Pfam: PF07690

2.A.1.3.18  Efflux pump for plant-bacterial signaling molecules, phytoalexins, flavonoids and salicylate as well as drugs, RmrB
Example: RmrB of Rhizobium etli [Bacteria]
Substrates: salicylate, flavonoid, signalling molecule, phytoalexin, drug
Protein: Q9KIH3 - RmrB - Rhizobium etli - 13 TMS - Cell inner membrane / Multi-pass membrane protein
PMIDs: 10796024
Pfam: PF07690

2.A.1.3.19  Paraquat efflux pump, PqrB (Cho et al., 2003)
Example: PqrB of Streptomyces coelicolor (AAG45950) [Bacteria]
Substrates: paraquat
Protein: Q9L1B4 - PqrB - Streptomyces coelicolor - 14 TMS - Cell inner membrane / Multi-pass membrane protein
PMIDs: 12000953
Pfam: PF07690

2.A.1.3.20  Long chain fatty acid efflux pump, FarB (Lee et al., 2003) (exports antimicrobial long chain fatty acids; functions with MFP auxillary protein, FarA (TC# 8.A.1.1.2)) (Lee et al., 2006)
Example: FarB of Neisseria gonorrhoeae (AAD54074) [Bacteria]
Substrates: long-chain fatty acid, long-chain fatty acid
Protein: farB (Q9RQ29) - Fatty acid resistance protein FarB - Neisseria gonorrhoeae - 14 TMS - Cell inner membrane / Multi-pass membrane protein
PMIDs: 10447892
Pfam: PF07690

2.A.1.3.21  Siderophore, achromobactin efflux pump, YhcA (Franza et al., 2005)
Example: YhcA of Erwinia (Pectobacterium) chrysanthemi (AAL14569) [Bacteria]
Substrates: achromobactin
Protein: Q93AT6 - YhcA - Erwinia chrysanthemi - 12 TMS - Vacuole membrane / Multi-pass membrane protein
Pfam: PF07690

2.A.1.3.22  The Tet38 tetracycline-resistance protein of 450 aas and 14 TMSs of S. aureus (Truong-Bolduc et al., 2005). Tet38 has distinct functions, including drug efflux and host cell attachment and internalization mediated by interaction with host cell CD36. Truong-Bolduc et al. 2021 identified key amino acids involved in different functions. Cysteine substitutions of arginine 106, situated at the junction of TMS 4 and external loop L2, and glycine 151 of motif C on TMS 5, resulted in 8- to 16-fold reductions in Tet38-mediated resistance to tetracycline, with minimal effect on A549 host cell internalization. In contrast, two three-amino-acid deletions, F411P412G413, in external loop L7, situated between TMSs 13 and 14, and D38D39L40, in external loop L1, situated between TMS 1 and 2, led to decreased tetracycline resistance, but only the former affected S. aureus internalization and impaired binding to CD36 (Truong-Bolduc et al. 2021).
Example: Tet38 of Staphylococcus aureus (AAV80464) [Bacteria]
Substrates: tetracycline, tetracycline
Protein: Q5PU79 - Tetracycline resistant protein Tet38 - Staphylococcus aureus - 14 TMS - Vacuole membrane / Multi-pass membrane protein
PMIDs: 15774883
Pfam: PF07690

2.A.1.3.23  The NorB multidrug resistance pump (exports hydrophilic quinolones, ethidium bromide, cetrimide, sparfloxacin, moxifloxacin and tetracycline) (Truong-Bolduc et al., 2005)
Example: NorB of Staphylococcus aureus (BAB42529) [Bacteria]
Substrates: ethidium bromide, sparfloxacin, moxifloxacin, tetracycline, Cetrimide
Protein: norB (Q7A5M0) - Quinolone resistance protein NorB - Staphylococcus aureus (strain N315) - 14 TMS - Cell membrane / Multi-pass membrane protein
PMIDs: 11418146
Pfam: PF07690

2.A.1.3.24  The VceAB multidrug (hydrophobic compounds including deoxycholate (DOC), antibiotics, such as chloramphenicol and nalidixic acid, and the proton motive force uncoupler, cyanide carbonyl m-chlorophenylhydrazone (CCCP)) resistance pump (functions with outer membrane VceC (TC#1.B.17.3.6) or OprM (2.A.6.2.21), an OMF family member; The C-terminal domain of the Pseudomonas aeruginosa OprM and the alpha-helical hairpin domain of Vibrio cholerae VceA play important roles in recognition/specificity/recruitment in the assembly of a functional, VceAB-OprM chimeric efflux pump (Bai et al., 2010).
Example: VceAB of Vibrio cholerae VceB (MFS), NP_231054 VceA (MFP), NP_231053 [Bacteria]
Substrates: deoxycholate, CCCP, chloramphenicol, nalidixic acid
Proteins: O51918 - VceA - Vibrio cholerae - 3 TMS; O51919 - VceB - Vibrio cholerae - 14 TMS - Cell inner membrane / Multi-pass membrane protein
PMIDs: 9466256
Pfam: PF07690, PF00529

2.A.1.3.25  Actinorhodin (blue pigmented antibiiotic) transporter, ActII-2
Example: ActII-2, Actinorhodin transporter of Streptomyces coelicolor (P46105). [Bacteria]
Substrates: actinorhodin
Protein: actII-2 (P46105) - Probable actinorhodin transporter - Streptomyces coelicolor (strain ATCC BAA-471 / A3(2) / M145) - 12 TMS - Cell membrane / Multi-pass membrane protein
PMIDs: 1878971, 12000953
Pfam: PF07690

2.A.1.3.26  Novobiocin/deoxycholate exporting MDR efflux pump, MdtD or YegB (Baranova and Nikaido, 2002). Also exports arabinose but not xylose (Koita and Rao 2012). Regulated by the transcription factor, BaeR (Nagakubo et al. 2002).
Example: YegB of E. coli (P36554) [Bacteria]
Substrates: deoxycholate, novobiocin, arabinose
Protein: mdtD (P36554) - Putative multidrug resistance protein MdtD - Escherichia coli (strain K12) - 14 TMS - Cell inner membrane / Multi-pass membrane protein
PMIDs: 12107133, 9097040, 9278503, 16738553, 8282725, 12107134, 15919996
Pfam: PF07690

2.A.1.3.27  The vacuolar basic amino acid (Arg, Lys, His) transporter, Vba3 (Shimazu et al., 2005)
Example: Vba3 of Saccharomyces cerevisiae (P25594) [Yeast]
Substrates: lysine, arginine, histidine
Protein: E7M1Y1 - Vba5p - Saccharomyces cerevisiae (strain VIN 13) (Baker's yeast) - 14 TMS
PMIDs: 21304888
Pfam: PF07690, PF00083

2.A.1.3.28  MDR multidrug efflux pump, EbrE (involved in colony growth, dependent on Ca2+, Mg2+, Na+ and K+) (Lee et al., 2007)
Example: EbrE of Streptomyces lividans (Q939A4) [Bacteria]
Substrates: drug
Protein: Q939A4 - EbrE - Streptomyces lividans - 12 TMS - Cell inner membrane / Multi-pass membrane protein
PMIDs: 12937892
Pfam: PF07690

2.A.1.3.29  The metal:tetracycline/oxytetracycline resistance efflux pump, TctB (563 aas)
Example: TctB of Streptomyces rimosus (O69070) [Bacteria]
Substrates: oxytetracycline
Protein: O69070 - Tetracycline efflux protein aka TctB - Streptomyces rimosus - 14 TMS - Cell membrane / Multi-pass membrane protein
PMIDs: 9867793
Pfam: PF07690

2.A.1.3.30  Lincomycin resistance protein; Lincomycin:H+ antiporter, LmrB
Example: LmrB of Bacillus subtilis (O35018) [Bacteria]
Substrates: lincomycin
Protein: lmrB (O35018) - Lincomycin resistance protein LmrB - Bacillus subtilis (strain 168) - 14 TMS - Cell membrane / Multi-pass membrane protein
PMIDs: 9274031, 9384377
Pfam: PF07690

2.A.1.3.31  The hydrophilic fluoroquinolones efflux pump, QepA (Perichon et al., 2008). Exports hydrophilic quinolones, norfloxacin, and ciprofloxacin.
Example: QepA of E. coli (A5H8A5) [Bacteria]
Substrates: ciprofloxacin, norfloxacin
Protein: A5H8A5 - QepA - Escherichia coli - 16 TMS - Cell membrane / Multi-pass membrane protein
PMIDs: 17470656, 17548499, 18838598
Pfam: PF07690

2.A.1.3.32  Landomycin A efflux pump, LanJ (Otash et al., 2008)
Example: LanJ of Streptomyces cyanogenus (Q9ZGB6) [Bacteria]
Substrates: Landomycin A
Protein: Q9ZGB6 - LanJ - Streptomyces cyanogenus - 14 TMS - Cell membrane / Multi-pass membrane protein
PMIDs: 9933932
Pfam: PF07690

2.A.1.3.33  Multidrug (including novobiocin, streptomycin, and actinomycin D) resistance porter, MdtP (YusP)
Example: MdtP of Bacillus subtilis (O32182) [Bacteria]
Substrates: actinomycin D, novobiocin, streptomycin
Protein: mdtP (O32182) - Multidrug transporter protein MdtP - Bacillus subtilis (strain 168) - 14 TMS - Cell membrane / Multi-pass membrane protein
PMIDs: 9384377
Pfam: PF07690

2.A.1.3.34  The P55 (MFS55) triglyceride (TAG)/drug efflux pump (Rv141Oc) (extrudes drugs including rifampicin and clifazimine, first- and second-line anti-tuberculosis drugs.) CCCP and valinomycin inhibited drug resistance (Ramón-García et al., 2009). P55 also exports malachite green, ethidium bromide, isoniazid and ethambutol (Bianco et al. 2011). It functions together with the outer membrane lipoprotein porin, LprG (P9WK45; TC# 9.B.138.1.1), also called P27 and Lpp-27 (Bianco et al. 2011; Farrow and Rubin 2008). MFS55 is required together with LprG for normal colony morphology and sliding motility, possibly due to alterred cell wall composition (Farrow and Rubin 2008). MFS transporter Rv1410 and the periplasmic lipoprotein, LprG, transport triacylglycerides (TAGs) that seal the mycomembrane. Remm et al. 2023 reported a 2.7 Å structure of a mycobacterial Rv1410 homologue, which adopts an outward-facing conformation and exhibits unusual transmembrane helix 11 and 12 extensions that protrude ~20 Å into the periplasm. A small, very hydrophobic cavity suitable for lipid transport is constricted by a functionally important ion-lock likely involved in proton coupling. Combining mutational analyses and MD simulations, the authors proposed that TAGs are extracted from the core of the inner membrane into the central cavity via lateral clefts present in the inward-facing conformation. The functional role of the periplasmic helix extensions is to channel the extracted TAG into the lipid binding pocket of LprG (Remm et al. 2023).
Example: P55 drug efflux pump of Mycobacterium tuberculosis (P71678) [Bacteria]
Substrates: ethidium bromide, malachite green cation, ethambutol, valinomycin, rifampicin, CCCP, isoniazide, triglyceride, clofazimine
Proteins: MT1454 (P71678) - Triacylglyceride transporter MT1454 - Mycobacterium tuberculosis (strain CDC 1551 / Oshkosh) - 15 TMS - Cell membrane / Multi-pass membrane protein; lprG (P9WK45) - Lipoarabinomannan carrier protein LprG - Mycobacterium tuberculosis (strain ATCC 25618 / H37Rv) - 1 TMS
PMIDs: 9634230, 12218036, 18156250
Pfam: PF07690

2.A.1.3.35  The 14 TMS FmtC (MrpF) protein, involved in methecillin resistance. Residues 1-550 comprise a 14TMS MFS permease domain while residues 551-840 comprise a "phosphatidylglycerol lysyl transferase" (or synthetase) domain (DUF2156). Also called "Lysyl cardiolipid synthase". More distantly related to lysyl-tRNA synthetases. Similar to 2.A.1.3.44 in all these respects.
Example: FmtC of Staphylococcus aureus (D1QCY9) [Bacteria]
Substrates: daptomycin, methicillin

2.A.1.3.36  EmrKY-TolC MDR efflux pump (Nishino and Yamaguchi 2001). (also exports cysteine (Yamada et al., 2006)) (similar to 2.A.1.3.2)
Example: EmrKY-TolC of E. coli EmrK (MFP) (C5W790) EmrY (MFS) (C5W789) [Bacteria]
Substrates: cysteine, drug
Proteins: C5W790 - EmrK protein - Escherichia coli (strain B / BL21) - 1 TMS; C5W789 - EmrY protein - Escherichia coli (strain B / BL21) - 14 TMS
Pfam: PF00529, PF07690

2.A.1.3.37  The uridine/deoxyuridine/5-fluorouridine uptake transporter, UriP (llmg_0856) (480aas; 14TMSs) (Martinussen et al., 2010)
Example: UriP of Lactococcus lactis (A2RJJ9) [Bacteria]
Substrates: uridine, 5-fluorouridine, 2'-deoxyuridine
Protein: uriP (A2RJJ9) - Uridine/deoxyuridine transporter - Lactococcus lactis subsp. cremoris (strain MG1363) - 14 TMS
PMIDs: 17307855
Pfam: PF07690

2.A.1.3.38  MFS porter of unknown function
Example: MFS porter of Streptomyces viridochromogenes (D9X7X8) [Bacteria]
Protein: D9X7X8 - Transmembrane efflux protein - Streptomyces viridochromogenes DSM 40736 - 14 TMS
Pfam: PF07690

2.A.1.3.39  The antimicrobial efflux pump, LmrS. Exports linezolid and tetraphenylphosphonium chloride (TPCL) > sodium dodecyl sulfate (SDS), trimethoprim, and chloramphenicol. (most similar to LmrB (2.A.1.3.30)) (Floyd et al., 2010).
Example: LmrS of Staphylococcus aureus (Q5HE38) [Bacteria]
Substrates: sodium dodecyl sulfate, trimethoprim, linezolid, chloramphenicol
Protein: Q5HE38 - Drug resistance transporter, EmrB/QacA subfamily - Staphylococcus aureus (strain COL) - 14 TMS
PMIDs: 15774886
Pfam: PF07690

2.A.1.3.40  The phenazine resistance pump. It also exports D-alanyl-griseoluteic acid; possibly in conjunction with a chaperone protein, EhpR. The crystal structure of EhpR is known (Yu et al., 2011). Note: Phenazines are toxic redox active secondary metabolites that many bacteria secrete. It may be involved in the export of griseoluteic acid, an intermediate in the biosynthesis of the broad-spectrum phenazine antibiotic, D-alanylgriseoluteic acid (Dagher et al. 2021).
Example: EhpJ of Panloea (Enterobacter) agglomerans (O32600) [Bacteria]
Substrates: phenazine
Protein: O32600 - EhpJ - Enterobacter agglomerans (Erwinia herbicola) - 14 TMS
PMIDs: 9572960, 12139622
Pfam: PF07690

2.A.1.3.41  Rv0585c; 795aas: 1 - 220aas, TMSs 1-6; 221-490aas, kinase domain; 491-795, TMS: 7-14. The C-terminal 8 TMS hydrophobic domain is homologous to an N-terminal domain in fused Mg2+-ATPases (3.A.3.4.3 and 3.A.3.4.4) and members of family 9.B.3.
Example: Rv0585c of Mycobacterium tuberculosis (O53781) [Bacteria]

2.A.1.3.42  Putative oxacillin resistance-associated protein, FmtC (872 aas; 14 N-terminal TMSs (residues 1-530) plus a largely hydrophilic DUF2156 domain (residues 531-872). Similar throughout its length to FmtC of Staphylococcus aureus (2.A.1.3.37). Residues 67-326 (TMSs 2-8) are homologous to residues 527-786 (TMSs 8-14) in Rv0585c of Mycobacterium tuberculosis (2.A.1.3.43). Residues 6-314 are also homologous to an extra hydrophobic domain in Mg2+ P-type ATPases (3.A.3.4.3 and 3.A.3.4.4). The C-terminal domain belongs to the DUF2156 superfamily. Homologues of the hydrophilic domain retrieved with NCBI BLAST searches are annotated as "putative" lysylphosphatidyl-glycerol synthetase. Some include full length MFS fusion proteins.
Example: FmtC of Brucella melitensis (D1F3T8) [Bacteria]
Substrates: oxacillin